Pro- and anti-apoptotic effects of p53 in cisplatin-treated human testicular cancer are cell context-dependent
Pro- and anti-apoptotic effects of p53 in cisplatin-treated human testicular cancer are cell context-dependent. Alessandra di Pietro, et al. Cell Cycle. 2012 Dec 15;11(24):4552-4562. PMC3562300, F6

Figure 6. Proposed simplified model showing the mechanisms through which p53 can either be involved in a pro- or anti-apoptotic response to cisplatin treatment in TC cells. Cisplatin-induced DNA damage activates p53, which, in turn, transcribes p21 and MDM2, and induces Fas membrane expression. Recently, we have identified the Fas pathway to be involved in cisplatin-induced apoptosis in cisplatin-sensitive TC cell lines. Moreover, we demonstrated that high cytoplasmic p21 expression inhibits both Fas death receptor-mediated apoptosis and cisplatin-induced apoptosis. Here, we propose the following model. In TC cells hardly expressing p21, cisplatin-induced p53 activation results in enhanced Fas death receptor expression and Fas death receptor-mediated apoptosis. In addition, cisplatin-induced activation of p53 may also lead to enhanced intrinsic (mitochondrial) apoptosis. Thus, p53 has a pro-apoptotic function. TC cells, resistant to cisplatin, express relatively high cytoplasmic p21 levels that are strongly dependent on p53 transcriptional activity and lower Oct4 and miR-106b family members. In these cells, cisplatin-induced p53 activation also results in enhanced Fas death receptor expression, although to a lesser extent. However, the relatively high cytoplasmic p21 expression levels are blocking both cisplatin-induced extrinsic and intrinsic apoptosis. In these cisplatin-resistant TC cells, p53 has an anti-apoptotic function as transcriptional activator of p21 and MDM2.

Text mining of the figure suggests these Mus musculus genes: Mdm2, Fas, fa
